Activation of the prolactin signalling pathway in the mink uterus in activated versus diapause states
Transcriptome Changes in the Mink Uterus during Blastocyst Dormancy and Reactivation. Xinyan Cao, et al. Int J Mol Sci. 2019 May;20(9):2099. PMC6540205, F3

Model of activation of the prolactin signalling pathway in the mink uterus in activated versus diapause states. Differentially expressed genes are shown in red color. Genes in blue boxes were present in the mink transcriptome but not differentially expressed.

Automatic matches of the figure's words to Homo sapiens gene names (unchecked): JAK2, PRL, TH, GCK
